Pathway: tRNA-queuosine biosynthesis
Organism: Syntrophus aciditrophicus (strain SB)

Class: tRNA modification

Member: S-adenosylmethionine:tRNA ribosyltransferase-isomerase, gene queA (SYNAS_22010), UniProt Q2LVG6, EC 2.4.99.17
  7-aminomethyl-7-carbaguanosine(34) in tRNA + S-adenosyl-L-methionine = epoxyqueuosine(34) in tRNA + adenine + L-methionine + 2 H(+) [RHEA:32155]
  Location: Cytoplasm
  Function: Transfers and isomerizes the ribose moiety from AdoMet to the 7-aminomethyl group of 7-deazaguanine (preQ1-tRNA) to give epoxyqueuosine (oQ-tRNA).
  Evidence for the pathway: by sequence model
Member: NADPH-dependent 7-cyano-7-deazaguanine reductase, gene queF (SYNAS_15180), UniProt Q2LTJ0, EC 1.7.1.13
  7-aminomethyl-7-carbaguanine + 2 NADP(+) = 7-cyano-7-carbaguanine + 2 NADPH + 3 H(+) [RHEA:13409]
  Location: Cytoplasm
  Function: Catalyzes the NADPH-dependent reduction of 7-cyano-7-deazaguanine (preQ0) to 7-aminomethyl-7-deazaguanine (preQ1).
  Evidence for the pathway: by sequence model
